Protein complexes predicted from mass spectrometry experiments, hu.MAP 3.0, confidence level 6 of 6 (1 is the highest)
Organism: Homo sapiens
Each line gives the genes, then the name.

SYCE2, WFDC8 -> Complex 12801.1
PLPPR3, PLPPR4, RBIS, PLPPR1 -> Complex 12802.1
ZNF749, ZNF623, PRKAR1B, GPR161, SCN11A, AKAP11 -> Complex 12803.1
FCAR, PBLD, ZRANB1 -> Complex 12804.1
PDYN, DCAF8L2, NR4A1, ACAD11 -> Complex 12806.1
CTSE, RBM24, RBM38 -> Complex 12807.1
XIRP2, ZIC2, PDE3A -> Complex 12808.1
ADORA3, TSPO, PIP4P2 -> Complex 12809.1
PPP1R15B, ABCB5 -> Complex 12810.1
SOWAHB, DIAPH1, DCAF7, SOWAHA, SOWAHC, RNF169, ZNF503, HIPK2, C16orf95, ZNF703, FBRSL1, FAM53C -> Complex 12811.1
AMY2A, AMY2B -> Complex 12812.1
AP3B1, AP3D1, AP3M2, AP3S2, AP3B2, AP3S1, NAF1, EPB41L3, AP3M1 -> Complex 12813.1
F10, SFTPC, MPPE1, BRICD5, TMEM106A, LRRC3, ERVMER34-1 -> Complex 12814.1
SLC30A4, PRPF40A, RBM25, EIF5, PUF60 -> Complex 12815.1
FXYD1, SLC35C1, MLST8, CLMP -> Complex 12816.1
WHR1, ZSCAN2, PNMA8A -> Complex 12817.1
GGT5, SLC1A4, MVK, SPACA4, EPSTI1, TRNT1, LEF1 -> Complex 12818.1
SPATA31D3, SLC19A1, CD164L2, COLEC11 -> Complex 12819.1
PLPP1, PLPP3, TNFRSF10C, SCAMP1, SPATA31D3, SLC19A1, SLC29A4, SLC41A1, STEAP2, SLC46A1, TMEM47, TMEM175, SLC26A6, TMEM184C -> Complex 12820.1
SLC16A2, SCN9A, ALG10B, CRELD1, MGST2, TMEM14C, UTS2R -> Complex 12821.1
RECK, LGSN, TXN2 -> Complex 12822.1
MTHFD1, PKM, ATIC, GMPS, PPA1, HADH, PPP1R14B -> Complex 12823.1
FGF2, IL7R, SDC1, SDC4, AMPD2, DHRS2, USF3, METTL8, GMEB2, GMEB1 -> Complex 12824.1
A6NIL8, IKBKB, CHUK, MAP3K14, IKBKG -> Complex 12825.1
CALCB, ZNF746, ZNF783, ZNF398, ZNF212, ZNF282 -> Complex 12826.1
MAK, ATP6V1C2 -> Complex 12827.1
SPAG1, WDR72, RPL22L1, PIH1D2, CKAP2, MYNN -> Complex 12828.1
EPB41, EPB41L1, SCML1, EPB41L3 -> Complex 12829.1
CTDSP2, CTDSPL, MBP, FBXL22, CNEP1R1, CDCA3, GPA33, CTDSP1 -> Complex 12830.1
GRK4, GRK6, TRMT10A -> Complex 12831.1
HPD, DCAF10, SNX11 -> Complex 12832.1
CLDN7, EPCAM, NDUFAF6, PAQR5 -> Complex 12833.1
SATB1, RNF212, NHLRC1, TRIM47, SATB2 -> Complex 12834.1
LILRA5, BIRC5, CDCA8 -> Complex 12835.1
SFTPC, EPCAM, PTGS1, ADGRA3, ADGRA2 -> Complex 12836.1
RIMOC1, THY1, SPMIP5 -> Complex 12837.1
CAMLG, SLC7A14, ELOVL4 -> Complex 12838.1
CHTF8, RFC4, RFC2, RFC5, RFC3, PDCD2, CHTF18, UHRF2, ATAD5, DSCC1, SIX4 -> Complex 12839.1
ABCC5, SIGIRR, RASGEF1A, SLC23A2 -> Complex 12840.1
UGDH, EPPIN, UMPS, FAS, NAMPT, MAPK15, GCDH, SUCLG2, SIRAL1, SUGCT -> Complex 12841.1
